Pathway figure: Major signaling pathways and therapeutic targets in CLL cells
Paper: Molecular Interactions Between Innate and Adaptive Immune Cells in Chronic Lymphocytic Leukemia and Their Therapeutic Implications. Muhammad Haseeb, et al. Front Immunol. 2018;9:2720. PMC6277854, F2
Text mining of the figure suggests these Homo sapiens genes: BCR, CTNNB1, JAG1, CXCR4, SYK, BTK, RHO, ATF2, JUN, MYC, LEF1, MCL1, BAD, BAX, MMP9
Text mining of the figure suggests these Mus musculus genes: Bcr, pcp, Ctnnb1, Jag1, Lrp5, Lrp6, Cxcr4, Syk, Btk, Rho, Atf2, Jun, Myc, Lef1, di, Mcl1, Bad, Bax, Mmp9, Hes1

Caption: Major signaling pathways and therapeutic targets in CLL cells. The Wnt/β-catenin signaling pathway is activated by the Wnt ligand attached to Frizzled and LRP-5/6 receptors that activate disheveled (dsh), resulting in the inactivation of the destruction complex. This inactivation causes the accumulation of β-catenin, which enters the nucleus. The nuclear translocation of β-catenin allows it to interact with the transcription factor TCF/LEF and induces the transcription of the target genes. The non-canonical Wnt pathway [Wnt/planar cell polarity (PCP)] is triggered by Wnt-5a that enhances the heterodimerization of receptor tyrosine kinase-like orphan receptor 1 (ROR1) and ROR2. Receptor binding leads to the formation of the ligand-receptor complex and downstream activation of the dsh protein (DVI-l), Rho GTPases and c-Jun N-terminal kinase (JNK), which together regulate tissue polarity and cell motility, and has also been implicated in organogenesis and cancer metastasis. B cell receptor (BCR) signaling causes a signalosome containing spleen tyrosine kinase (SYK), Bruton's tyrosine kinase (BTK), phosphatidylinositol 3-kinase (PI3K), and adaptor proteins to form, which activates downstream pathways. Small molecule inhibitors are shown in the BCR pathway. In nurse-like cells (NLCs), the interaction of chemokines with receptors generates microenvironmental signaling. NLCs regulates several signaling pathways, including the protein kinase C (PKC), PI3K, extracellular regulated kinase (ERK), and nuclear factor-κB (NF-κB) pathways, which are similar to the BCR pathway. In the Notch signaling pathway, the ligands [Dll1, Jagged-1 (JAG1)] bind with the receptor and cause the intracellular Notch domain (ICN) to be cleaved by the g-secretase complex. The cleaved domain then translocates to the nucleus, forms complex with other proteins and activates target genes. BAD, Bcl2-associated agonist of cell death; Bcl-XL, B-cell lymphoma-extra-large; CDKN1A, cyclin-dependent kinase inhibitor 1A; GSK3β, glycogen synthase kinase-3β; GPCR, G-protein coupled receptor; LEF1, Lymphoid enhancer-binding factor 1; LRP, lipoprotein receptor-related protein; MMP, matrix metalloproteinase; SDF-1, stromal cell-derived factor 1.
